methanethiol (Homo sapiens): relations recorded in HumanCyc
Pathway Commons derived these pairs by rule from the database's reactions. Any PMIDs belong to those reactions, and may not test the pair.

methanethiol is produced from 4-methylthio-2-oxobutanoate; hydroxyl.